# Vicianose + Mandelonitrile <=> Vicianin + H2O
KEGG reaction R03642

[Equation]
Vicianose + Mandelonitrile <=> Vicianin + H2O

[Compounds]
- H2O (C00001, H2O)
- Mandelonitrile (C00561, C8H7NO)
- Vicianose (C01625, C11H20O10)
- Vicianin (C01870, C19H25NO10)

[Substrate-product pairs]
- Mandelonitrile / Vicianin (RC00397)
- Vicianose / Vicianin (RC00746)

[Enzymes]
- vicianin beta-glucosidase (EC 3.2.1.119)

[Cross-references]
- RHEA: 14044
